MNXR164235: fatty acid photodecarboxylase

Reaction: heptadecane (MNXM1093198) + CO2 (MNXM13) = octadecanoate (MNXM236) + hnu (MNXM517)
Not balanced or not checked.
Compounds:
- heptadecane (MNXM1093198; chebi:16148), C17H36, charge 0, SMILES CCCCCCCCCCCCCCCCC
- CO2 (MNXM13; chebi:16526), CO2, charge 0, SMILES O=C=O
- octadecanoate (MNXM236; chebi:25629), C18H35O2, charge -1, SMILES CCCCCCCCCCCCCCCCCC(=O)[O-]
- hnu (MNXM517; chebi:30212)
EC numbers: 4.1.1.106 (fatty acid photodecarboxylase)

The same reaction in each source database:
- MetaCyc RXN-19210: stearate + hν + H+ => heptadecane + CO2
- Rhea 77243: hnu + octadecanoate + H(+) = heptadecane + CO2
